A compound

Properties
Formula: C16H24N2O12
Exact mass: 436.1329
Mol weight: 436.37

Pathways
Biosynthesis of various siderophores (map00975)
Metabolic pathways (map01100)
Biosynthesis of secondary metabolites (map01110)

Modules
Rhizoferrin biosynthesis, ornithine + citrate => this compound (M01057)

Classification
Secondary metabolites in pathway maps [br08011.html] > Biosynthetic pathways and modules of secondary metabolites

The compound described above: Rhizoferrin
KEGG compound C23102

Cross-references
CAS: 138846-62-5
PubChem: 520621144
